Protoporphyrin-IX biosynthesis in Nautilia profundicola (strain ATCC BAA-1463 / DSM 18972 / AmH)

Class: Porphyrin-containing compound metabolism

Sub-pathway: 5-aminolevulinate from L-glutamyl-tRNA(Glu)
Step 2 of 2: Glutamate-1-semialdehyde 2,1-aminomutase, gene hemL (NAMH_1145), UniProt B9LA83, EC 5.4.3.8
  (S)-4-amino-5-oxopentanoate = 5-aminolevulinate [RHEA:14265]
  Cofactors: pyridoxal 5'-phosphate
  Location: Cytoplasm
  Evidence for the pathway: by sequence model

Sub-pathway: coproporphyrinogen-III from 5-aminolevulinate
Step 4 of 4: Uroporphyrinogen decarboxylase, gene hemE (NAMH_0563), UniProt B9L8M1, EC 4.1.1.37
  uroporphyrinogen III + 4 H(+) = coproporphyrinogen III + 4 CO2 [RHEA:19865]
  Location: Cytoplasm
  Evidence for the pathway: by sequence model
